MNXR200229: alpha-mannosidase

Reaction: D-mannose + S. cerevisiae mannan fragment with 6-phospho-alpha(1,2)-mannosyl side branch = S. cerevisiae mannan fragment with alpha-mannosyl-(phospho)-alpha-(1,2)-mannosyl side branch + H2O
Not balanced or not checked.
Compounds:
- D-mannose (MNXM1364107; chebi:4208), C6H12O6, charge 0, SMILES OC[C@H]1OC(O)[C@@H](O)[C@@H](O)[C@@H]1O
- S. cerevisiae mannan fragment with 6-phospho-alpha(1,2)-mannosyl side branch (MNXM1563169; metacycM:Yeast-Manan-Fragment-IV), C30H51O29P*, charge -1, SMILES [*]O[C@@H]1O[C@H](CO[C@@H]2O[C@H](CO[C@@H]3O[C@H](CO[C@@H]4O[C@H](CO)[C@@H](O)[C@H](O)[C@@H]4O)[C@@H](O)[C@H](O)[C@@H]3O)[C@@H](O)[C@H](O)[C@@H]2O[C@@H]2O[C@H](COP(=O)([O-])O)[C@@H](O)[C@H](O)[C@@H]2O)[C@@H](O)[C@H](O)[C@@H]1O
- S. cerevisiae mannan fragment with alpha-mannosyl-(phospho)-alpha-(1,2)-mannosyl side branch (MNXM1563168; metacycM:Yeast-Manan-Fragment-III), C36H61O34P*, charge -1, SMILES [*]O[C@@H]1O[C@H](CO[C@@H]2O[C@H](CO[C@@H]3O[C@H](CO[C@@H]4O[C@H](CO)[C@@H](O)[C@H](O)[C@@H]4O)[C@@H](O)[C@H](O)[C@@H]3O)[C@@H](O)[C@H](O)[C@@H]2O[C@@H]2O[C@H](COP(=O)([O-])O[C@@H]3O[C@H](CO)[C@@H](O)[C@H](O)[C@@H]3O)[C@@H](O)[C@H](O)[C@@H]2O)[C@@H](O)[C@H](O)[C@@H]1O
- H2O (WATER; mnx:WATER), H2O, charge 0, SMILES [H]O[H]
EC numbers: 3.2.1.24 (alpha-mannosidase)

The same reaction in each source database:
- MetaCyc RXN-23719: S. cerevisiae mannan fragment with alpha-mannosyl-(phospho)-alpha-(1,2)-mannosyl side branch + H2O => S. cerevisiae mannan fragment with 6-phospho-alpha(1,2)-mannosyl side branch + D-mannopyranose
